Enzyme: L-tryptophan---[L-tryptophyl-carrier protein] ligase
EC 6.2.1.73
Class: Ligases > Forming carbon-sulfur bonds > Acid-thiol ligases
Systematic name: L-tryptophan:[L-tryptophyl-carrier protein] ligase (AMP-forming)
Also called: ecm13 (gene name); swb11 (gene name)

Reaction
ATP + L-tryptophan + holo-[L-tryptophyl-carrier protein] = AMP + diphosphate + -L-tryptophyl-[L-tryptophyl-carrier protein] (overall reaction)
(1a) ATP + tryptophan = diphosphate + (L-tryptophyl)adenylate
(1b) (L-tryptophyl)adenylate + holo-[L-tryptophyl-carrier protein] = AMP + L-tryptophyl-[L-tryptophyl-carrier protein]

Reactions in KEGG
(L-Tryptophyl)adenylate + Peptidyl-carrier protein <=> AMP + L-Tryptophyl-[peptidyl-carrier protein] (R12783)
ATP + L-Tryptophan + Peptidyl-carrier protein <=> AMP + Diphosphate + L-Tryptophyl-[peptidyl-carrier protein] (R12784)
ATP + L-Tryptophan <=> Diphosphate + (L-Tryptophyl)adenylate (R12782)

Substrates
ATP; L-tryptophan; holo-[L-tryptophyl-carrier protein]; tryptophan; (L-tryptophyl)adenylate

Products
AMP; diphosphate; -L-tryptophyl-[L-tryptophyl-carrier protein]; (L-tryptophyl)adenylate; L-tryptophyl-[L-tryptophyl-carrier protein]

Comment
The adenylation domain of the enzyme catalyses the activation of L-tryptophan to (L-tryptophyl)adenylate, followed by the transfer of the activated compound to the free thiol of a phosphopantetheine arm of a peptidyl-carrier protein domain. The peptidyl-carrier protein domain may be part of the same protein, or of a different protein. This activity is often found as part of a larger non-ribosomal peptide synthase.

Orthologs
L-tryptophan---[L-tryptophyl-carrier protein] ligase (ecm13, K25254)

History
EC 6.2.1.73 created 2021

References
Zhang C et al. In vitro characterization of echinomycin biosynthesis: formation and hydroxylation of L-tryptophanyl-S-enzyme and oxidation of (2S,3S) beta-hydroxytryptophan. PLoS One 8:e56772 (2013) PMID:23437232
